canthaxanthin biosynthesis

Source: MetaCyc pathway diagram

Processes:
1. 2 A + β-carotene => 3,4,3',4'-tetradehydro-β,β-carotene + 2 A(H2)
   catalysed by: carotenoid β-ring 4-dehydrogenase
2. 2 H2O + 3,4,3',4'-tetradehydro-β,β-carotene + 2 A => 3,4,3',4'-tetradehydroisozeaxanthin + 2 A(H2)
   catalysed by: carotenoid β-ring 4-dehydrogenase
3. β-carotene + 2 H2O + 2 A => 2 A(H2) + isozeaxanthin
   catalysed by: carotenoid β-ring 4-dehydrogenase
4. isozeaxanthin + 2 A => 2 A(H2) + 3,4,3',4'-tetradehydroisozeaxanthin
   catalysed by: carotenoid β-ring 4-dehydrogenase
5. 3,4,3',4'-tetradehydroisozeaxanthin => canthaxanthin

Identifier: PWY-5291
